Pyruvate metabolism in Corynebacterium striatum
Subsystem of iCstrKCNa01FB23 (BioModels MODEL2304270005), a genome-scale metabolic model of Corynebacterium striatum. It holds 20 reactions and 26 genes.

1. Aldehyde dehydrogenase (acetaldehyde, NAD) (ALDD2x), EC 1.2.1.5
   Acetaldehyde + H2O + NAD+ → Acetate + 2 H+ + NADH  (cytosol)
   Genes: WP_005529733 or WP_086890509

2. Acetate kinase (ACKr), EC 2.7.2.15
   Acetate + ATP ⇌ Acetyl phosphate + ADP  (cytosol)
   Genes: WP_086890658 or WP_086890663

3. Acylphosphatase (2) (ACYP_2), EC 3.6.1.7
   Acetyl phosphate + H2O → Acetate + H+ + Phosphate  (cytosol)
   Genes: WP_086891120

4. Succinyl-CoA:acetate CoA transferase (SUCOAACTr), EC 2.8.3.18
   Acetate + Succinyl-CoA ⇌ Acetyl-CoA + Succinate  (cytosol)
   Genes: WP_086890773

5. Acetyl-CoA C-acetyltransferase (ACACT1r), EC 2.3.1.9
   2 Acetyl-CoA ⇌ Acetoacetyl-CoA + CoA  (cytosol)
   Genes: WP_086890533 or WP_086890755 or WP_086891914

6. 3-ketoacyl-CoA thiolase (KAT1), EC 2.3.1.9
   Acetoacetyl-CoA + CoA → 2 Acetyl-CoA  (cytosol)
   Genes: WP_086890755

7. Acetyl-CoA carboxylase (ACCOAC), EC 6.4.1.2
   Acetyl-CoA + ATP + Bicarbonate → ADP + H+ + Malonyl-CoA + Phosphate  (cytosol)
   Genes: WP_086890604 or WP_086891945

8. 2-isopropylmalate synthase (IPPS), EC 2.3.3.13
   3-Methyl-2-oxobutanoate + Acetyl-CoA + H2O → 3-Carboxy-3-hydroxy-4-methylpentanoate + CoA + H+  (cytosol)
   Genes: WP_086892252

9. Phosphotransacetylase (PTAr), EC 2.3.1.8
   Acetyl-CoA + Phosphate ⇌ Acetyl phosphate + CoA  (cytosol)
   Genes: WP_086890662

10. Aldehyde dehydrogenase (acetaldehyde, NADP) (ALDD2y), EC 1.2.1.5
   Acetaldehyde + H2O + NADP+ → Acetate + 2 H+ + NADPH  (cytosol)
   Genes: WP_005529733

11. Fumarase (FUM), EC 4.2.1.2
   Fumarate + H2O ⇌ L-Malate  (cytosol)
   Genes: WP_086891679

12. (S)-Malate:(acceptor) oxidoreductase (DMALRED), EC 1.1.5.4
   FAD + L-Malate → FADH2 + Oxaloacetate  (cytosol)
   Genes: WP_086891168

13. Malate dehydrogenase (MDH), EC 1.1.1.37
   L-Malate + NAD+ ⇌ H+ + NADH + Oxaloacetate  (cytosol)
   Genes: WP_086890518 or WP_086890870

14. Phosphoenolpyruvate carboxykinase (PPCK), EC 4.1.1.49
   ATP + Oxaloacetate → ADP + CO2 + Phosphoenolpyruvate  (cytosol)
   Genes: WP_086890610

15. Phosphoenolpyruvate carboxylase (PPC), EC 4.1.1.31
   CO2 + H2O + Phosphoenolpyruvate → H+ + Oxaloacetate + Phosphate  (cytosol)
   Genes: WP_086891991

16. Pyruvate kinase (PYK), EC 2.7.1.40
   ADP + H+ + Phosphoenolpyruvate → ATP + Pyruvate  (cytosol)
   Genes: WP_086892003 or WP_086892379

17. L-lactate dehydrogenase (LDH_L), EC 1.1.1.27
   L-Lactate + NAD+ ⇌ H+ + NADH + Pyruvate  (cytosol)
   Genes: WP_086892323

18. Pyruvate carboxylase (PC), EC 6.4.1.1
   ATP + Bicarbonate + Pyruvate → ADP + H+ + Oxaloacetate + Phosphate  (cytosol)
   Genes: WP_086891262 or WP_086891954

19. Pyruvate formate lyase (PFL), EC 2.3.1.54
   CoA + Pyruvate → Acetyl-CoA + Formate  (cytosol)
   Genes: WP_086890807 or WP_086890809 or (WP_086890807 and WP_086890809)

20. Lactaldehyde dehydrogenase (LCADi), EC 1.2.1.22
   H2O + L-Lactaldehyde + NAD+ → 2 H+ + L-Lactate + NADH  (cytosol)
   Genes: WP_005529733

Genes: WP_086890533, WP_086890755, WP_086891914, WP_086890604, WP_086891945, WP_086890658, WP_086890663, WP_086891120, WP_005529733, WP_086890509, WP_086891168, WP_086891679, WP_086892252, WP_086892323, WP_086890518, WP_086890870, WP_086891262, WP_086891954, WP_086890807, WP_086890809, WP_086891991, WP_086890610, WP_086890662, WP_086892003, WP_086892379, WP_086890773